Reaction: H2O + Adenosine 3'-phosphate <-> Phosphate + Adenosine (SABIO-RK)

Escherichia coli: Phosphoric monoester hydrolases (EC 3.1.3), cca (P06961). Source: The HD domain of the Escherichia coli tRNA nucleotidyltransferase has 2',3'-cyclic phosphodiesterase, 2'-nucleotidase, and phosphatase activities (PMID 15210699).
  Adenosine 3'-phosphate + H2O => Adenosine + Phosphate; activated by Ni2+; concentration(Adenosine 3'-phosphate) 0.0001 to 0.01 M, Vmax 2.15e-07 mol s^-1 g^-1, concentration(Ni2+) 0.0006 M
Escherichia coli: acid phosphatase (EC 3.1.3.2).
  H2O + Adenosine 3'-phosphate => Phosphate + Adenosine; rate law Michaelis-Menten; recombinant; pH 6, 37 °C; kcat/Km(Adenosine 3'-phosphate) 4.1e+07 M^-1 s^-1, Km(Adenosine 3'-phosphate) 9e-07 M, concentration(unknown compound) 1.42e-08 M, kcat 33 s^-1
Escherichia coli: 3'-nucleotidase (EC 3.1.3.6).
  Adenosine 3'-phosphate + H2O => Phosphate + Adenosine; rate law Michaelis-Menten; pH 7, 37 °C; Km(Adenosine 3'-phosphate) 0.0001 ± 1e-05 M, concentration(Adenosine 3'-phosphate) 5e-06 to 0.002 M, Vmax 0.000335 ± 1.267e-05 mol s^-1 g^-1, kcat/Km(Adenosine 3'-phosphate) 1.03e+05 M^-1 s^-1, kcat 9.84 ± 0.37 s^-1, concentration(Mn2+) 0.0005 M, concentration(unknown compound) 0.00125 to 0.01 mg/ml
  H2O + Adenosine 3'-phosphate => Adenosine + Phosphate; rate law Inhibition; pH 7, 37 °C; concentration(Adenosine 3'-phosphate) 0.0025 M, concentration(ATP) 0 to 0.002 M, concentration(Mn2+) 5e-05 M, Ki(ATP) 2.41e-05 M
Homo sapiens: pseudouridine 5'-phosphatase (EC 3.1.3.96), PUDP (Q08623). Source: HDHD1, which is often deleted in X-linked ichthyosis, encodes a pseudouridine-5'-phosphatase (PMID 20722631).
  Adenosine 3'-phosphate + H2O => Adenosine + Phosphate; tissue brain; cofactor Mg2+; recombinant; 30 °C; concentration(Mg2+) 0.001 M, kcat 4.71 s^-1, kcat/Km(Adenosine 3'-phosphate) 3250 M^-1 s^-1, Km(Adenosine 3'-phosphate) 0.0015 M
Lilium longiflorum: inositol-phosphate phosphatase (EC 3.1.3.25). Source: myo-Inositol-1-Phosphatase from the Pollen of Lilium longiflorum Thunb (PMID 16662572).
  Adenosine 3'-phosphate + H2O => Adenosine + Phosphate; tissue pollen; cofactor Mg2+; pH 8.5, 37 °C; concentration(Mg2+) 0.004 M, Km(Adenosine 3'-phosphate) 0.000372 M
Lupinus luteus: acid phosphatase (EC 3.1.3.2). Source: Purification and characterization of acid phosphatase from yellow lupin (Lupinus luteus) seeds (PMID 9300805).
  H2O + Adenosine 3'-phosphate => Adenosine + Phosphate; tissue seed; rate law Michaelis-Menten; recombinant; pH 5.4, 30 °C; Km(Adenosine 3'-phosphate) 0.00076 ± 6e-05 M, Vmax/Km(Adenosine 3'-phosphate) 39.72 katal M^-1 g^-1, Vmax 0.03018 ± 0.0007167 katal g^-1
Rattus norvegicus: nucleotidase (EC 3.1.3.31). Source: Purification and properties of an acid nucleotidase from rat liver lysosomes (PMID 5699060).
  Adenosine 3'-phosphate + H2O => Phosphate + Adenosine; tissue liver; rate law Michaelis-Menten; pH 4.8, 37 °C; concentration(unknown compound) 0.0015 mg/ml, Km(Adenosine 3'-phosphate) 0.00033 M, concentration(Adenosine 3'-phosphate) 0.000125 to 0.001 M